# antitoxin VapB1
KEGG ortholog K28142
Symbol: vapB1
